# palmitoyltransferase ZDHHC13/17
KEGG ortholog K20032
Symbol: ZDHHC13_17, HIP14
EC: 2.3.1.225

Functional classification:
* KEGG Orthology (KO) > Brite Hierarchies > Protein families: genetic information processing > Membrane trafficking
* Enzymes > 2. Transferases > 2.3  Acyltransferases > 2.3.1  Transferring groups other than aminoacyl groups > 2.3.1.225  protein S-acyltransferase
* Membrane trafficking > SNARE > SNARE associated proteins > Palmitoyltransferases

Genes in model organisms:
* Homo sapiens (human): ZDHHC17, ZDHHC13
* Mus musculus (house mouse): Zdhhc13, Zdhhc17
* Drosophila melanogaster (fruit fly): Hip14, Patsas
* Caenorhabditis elegans (nematode): dhhc-14, dhhc-13
* Saccharomyces cerevisiae (budding yeast): AKR1, AKR2
* Arabidopsis thaliana (thale cress): AT2G14255, TIP1
* Rattus norvegicus (rat): Zdhhc13, Zdhhc17
* Danio rerio (zebrafish): zdhhc17, zdhhc13
* Schizosaccharomyces pombe (fission yeast): akr1
* Oryza sativa japonica (Japanese rice): 4328524, 4341648, 4350702

Cross-references:
* COG: COG5273
* GO: 0019706
* TC: 9.B.37.3 9.B.37.1

References:
* Singaraja RR et al. HIP14, a novel ankyrin domain-containing protein, links huntingtin to intracellular trafficking and endocytosis. Hum Mol Genet 11:2815-28 (2002) doi:10.1093/hmg/11.23.2815
* Sanders SS et al. Identification of binding sites in Huntingtin for the Huntingtin Interacting Proteins HIP14 and HIP14L. PLoS One 9:e90669 (2014) doi:10.1371/journal.pone.0090669
